References for The Uncharacterized 9 or 10 TMS Protein (YndJ) Family (TC 9.B.227)

Joshi, R. and B.B. McSpadden Gardener. (2006). Identification and Characterization of Novel Genetic Markers Associated with Biological Control Activities in Bacillus subtilis. Phytopathology 96: 145-154.